Reaction class: C1b-C3b:C1c+*-*+N3a:C8y-C8y
KEGG reaction class RC03616 (atom-type changes at the reaction centre, the different atoms and the matched atoms)

Substrate-product pairs
- 5,7-Dibromo-L-tryptophan / 5,7-Dibromoindole-3-carbonitrile

Reactions
- 5,7-Dibromo-L-tryptophan + Oxygen <=> 5,7-Dibromoindole-3-carbonitrile + Glycolate + H2O (R13747)

Pathways
- Biosynthesis of various other secondary metabolites (rn00997)
- Metabolic pathways (rn01100)
- Biosynthesis of secondary metabolites (rn01110)

Orthologs
- 5,7-dibromoindole-3-carbonitrile synthase (K29228)
